MNXR133215: NADPH dehydrogenase

Reaction: 2,4,6-trinitrotoluene + NADPH = Reduced 2,4,6-trinitrotoluene + NADP(+)
Not balanced or not checked.
Compounds:
- 2,4,6-trinitrotoluene (MNXM1094296; chebi:46053), C7H5N3O6, charge 0, SMILES CC1=C([N+](=O)[O-])C=C([N+](=O)[O-])C=C1[N+](=O)[O-]
- NADPH (MNXM738702; chebi:57783), C21H26N7O17P3, charge -4, SMILES NC(=O)C1=CN([C@@H]2O[C@H](COP(=O)([O-])OP(=O)([O-])OC[C@H]3O[C@@H](N4C=NC5=C4N=CN=C5N)[C@H](OP(=O)([O-])[O-])[C@@H]3O)[C@@H](O)[C@H]2O)C=CC1
- Reduced 2,4,6-trinitrotoluene (MNXM168983; sabiorkM:21207)
- NADP(+) (MNXM5; chebi:58349), C21H25N7O17P3, charge -3, SMILES NC(=O)C1=CC=C[N+]([C@@H]2O[C@H](COP(=O)([O-])OP(=O)([O-])OC[C@H]3O[C@@H](N4C=NC5=C4N=CN=C5N)[C@H](OP(=O)([O-])[O-])[C@@H]3O)[C@@H](O)[C@H]2O)=C1
EC numbers: 1.6.99.1 (NADPH dehydrogenase)

The same reaction in each source database:
- SABIO-RK 7129: H+ + NADPH + 2,4,6-Trinitrotoluene = NADP+ + Reduced 2,4,6-trinitrotoluene
